HDAC6 interactions in the central nervous system (part 1 of 2)
Homo sapiens pathway, WikiPathways WP5426
Classified as: regulatory pathway pertinent to the brain

HDAC6 stands out as a distinctive member within the histone deacetylase family due to its predominant presence in the cytosol, facilitating its interaction with a wide array of non-histone proteins. Its dysregulation has been linked to various outcomes, encompassing diverse cancer types, immune-related disorders, and neurological conditions, including Alzheimer's, Parkinson's, ALS, Huntington's, Charcot-Marie-Tooth disease, and Rett syndrome.
The current network represents the known HDAC6 interactions in the central nervous system (CNS).

Interactions (the order is not curated; it follows the arrows of the diagram):
1. XRCC6 is linked to BAX (with HDAC6; PMID 21847364)
2. GARS1 stimulates HDAC6 (Here, we report that GlyRS mutants interact aberrantly with HDAC6 and stimulate its deacetylase activity on tubulin. [from the second reference]:As was previously reported in mouse cells,[9] immunoblot analysis quantifying GARS in HDAC6 immuno-precipitates confirmed that GARS1P234KY exhibits aberrant interaction between GARS and HDAC6 proteins in cultured spinal neurons; a phenomenon not observed in wild-type controls.; PMID 29520015, 34958183)
3. HDAC6 binds TUBB:TUBB3:TUBA1C:TUBA3C:TUBA4A complex (Concordant with the finding that tubulin is a major substrate of HDAC6 (Haggarty et al, 2003; Hubbert (HDAC6)mediated tubulin deacetylation. [from the second reference]:Thus, our findings implicate α-tubulin K394 and its acetylation in the regulation of microtubule stability and suggest that HDAC6 regulates K394 acetylation during synaptic morphogenesis. Note: For tubulin-alpha, based on the antibody information in the material and method section of the article RUBA4A was selected.However there was not enough information for tubulin beta and therefore all the gene members of the tubulin family were added here to the network.; PMID 17392473, 35081332)
4. HDAC6 stimulates SP1 (the acetylation of HDAC6 by p300 inhibits tubulin deacetylation and suppresses the Sp1 transcriptional activity induced by HDAC6. [From the second reference]: we identified a novel interaction between HDAC6 and Sp1, and observed that HDAC1/2/6 induced Sp1 deacetylation.Co-IP studies were performed to investigate whether HDACs regulate Sp1 acetylation in resistant cells, and Sp1 interaction with HDAC1/2/6 was observed in TMZ-resistant GBM cells (Fig. 1G). In addition, knockdown of HDAC1/2/6 elevated Sp1 acetylation in the resistant cells (Fig. 1H). These data reveal that HDAC6 and/or HDAC1/2 is responsible for the deacetylation of Sp1, which may affect the malignant behavior of GBM cells.; PMID 19344692, 32328646)
5. HDAC6 binds HSP90AA1 (the cytoplasmic lysine deacetylase HDAC6 controls Hsp90 acetylation in the brain [from the second reference]:HDAC6 Affects the Activity of CMA by Regulating HSP90 Acetylation. [From the third reference]:HDAC6 depletion leads to Hsp90 hyperacetylation and impaired GR chaperoning.; PMID 22457490, 26649145)
6. HDAC6 binds XRCC6 (Ku70, which is generally regarded as a nuclear factor, is deacetylated by HDAC6. Note:KU70 is an alias for XRCC6.; PMID 21847364)
7. HDAC6 binds DNAJA1 (Proteomic identification and functional characterization of MYH9, Hsc70, and DNAJA1 as novel substrates of HDAC6 deacetylase activity.; PMID 25311840)
8. HDAC6 binds MIF (Together, these observations indicate that HDAC6 may regulate MIF acetylation on the K78 residue.the second deacetylase domain of HDAC6 is required for regulating MIF acetylation.; PMID 35585040)
9. HDAC6 binds CNOT6 (treating cells with HDAC6 inhibitors, MP0B291 and trichostatin A, led to a decrease in the interaction of HDAC6 and CNOT6 in cells (Fig. S3A), suggesting that deacetylase activity is essential for HDAC6 to bind CNOT6, causing changes in the deadenylase activation.we predict that high levels of HDAC6 in GBM cells inhibit CNOT6 acetylation.Although our current results prove that HDAC6 inhibition increases CNOT6 and decreases FUS protein levels, further studies are needed to confirm whether HDAC6 directly regulates the lysine status of these two proteins.; PMID 35109908)
10. HDAC6 binds CTNNB1 (Through its direct deacetylation of tubulin, Hsp90, cortactin, Ku70 and survivinas well as its association with other interacting proteins, HDAC6 regulates many important biological phenomena HDAC6 can regulate deacetylation of various non-histone proteins, including Hsp90 (Kovacs et al., 2005), cortactin (Zhang et al., 2007) and b-catenin [From the third reference]: This suggests that HDAC6 promotes dendritic growth and Golgi polarization through cortactin deacetylation in vitro. Therefore, we sought to determine if HDAC6 plays a role in neuronal cell morphogenesis during cerebral cortex development. In this study, we demonstrate that HDAC6 regulates dendrite development and dendritic Golgi polarization through deacetylation of cortactin in cultured hippocampal neurons.; PMID 25311840)
11. HDAC6 binds PRDX2 (Specific substrates of HDAC6 deacetylation are varied, such as peroxiredoxin1 (Prx1), peroxiredoxin2 (Prx2), tubulin, cortactin and HSP90; PMID 18606987, 28823893)
12. HDAC6 is linked to BCL2:BAX complex (In GnRH neuronal cells, HDAC9 and HDAC6 control cell survival by modulating the BAX/BCL2 pathway. We speculate that interaction of HDAC6 with HDAC9 may alter the levels of HDAC6 and HDAC9, which leads to augmentation of BAX and abrogation of BCL2 levels in GT1-7 cells.; PMID 25873389)
13. HDAC6 is linked to AKT1 (We find that HDAC6 and AKT physically interact with each other in the neuronal cells. In summary, we report our finding that HDAC6 deacetylase modulates AKT activity in human neuronal cells. AKT is acetylated at Lys163 and Lys377 in the presence of an HDAC6 inhibitor, and these residues are different from acetylation sites modulated by SIRT1 and SIRT2. HDAC6 inhibition resulted in decreased ability of AKT to bind PIP3 and decreased ability to phosphorylate downstream targets, even in the presence of Ser473 phosphorylation, which usually potentiates AKT activity.; PMID 28628306)
14. HDAC6 binds MDH1 (Our findings collectively revealed that HDAC6 deacetylated MDH1 at the K121 and K298 residues. Mechanically, HDAC6 was found to interact with and deacetylate MDH1 at lysine residues 121 and 298.In the present study, we also demonstrated that the depletion of HDAC6 increased MDH1 acetylation, and protected neurons against oxidative stress damage.; PMID 35678904)
15. HDAC6 binds NDUFV1 (Taken together, these data indicate that HDAC6 deacetylates NDUFV1 at lysine 28; and in the presence of HGC, HDAC6 activity is inhibited, which eventually results in enhanced acetylated NDUFV1. HDAC6 is responsible for HGC-induced acetylation of NDUFV1 at K28; PMID 33851105)
16. HDAC6 modifies HIF1A (These data suggest that HDAC6 directly binds to and deacetylates HIF-1. Taken together, these data suggest that HDAC6 deacetylates HIF-1α and controls its stability through acetylation and ubiquitination.; PMID 28116619)
17. HDAC6 binds SMAD7 (Silencing HDAC6 increased SMAD7 protein expression. The class II HDACs, HDAC5 and -6, were also able to interact with (Fig. 2A) and deacetylate (Fig. 4A) Smad7; PMID 28735518, 15831498)
18. HDAC6 binds BIRC5 (Previous studies have documented several proteins as the substrates of HDAC6, including α-tubulin (Hubbert et al., 2002; Zhang et al., 2003), Hsp90 (Kovacs et al., 2005), cortactin (Zhang et al., 2007), peroxiredoxins (Parmigiani et al., 2008), β-catenin (Li et al., 2008), Ku70 (Subramanian et al., 2011), Tat (Huo et al., 2011), and survivin (Riolo et al., 2012). Note:SURVIVIN is an alias for BIRC5.; PMID 25311840)
19. HDAC6 binds tat (Along with our findings that HIV-1 Tat induces HDAC6 expression in astrocytes, HIV-1 Tat may have a regulatory role in the expression of other HDACs. In addition, HDAC6 regulates transcriptional activity of HIV-1 Tat by deacetylation HDAC6 binds Tat and deacetylates Tat at Lys28 in a MT-dependent manner,; PMID 26031809, 28499252)
20. HDAC6 binds CTTN (HDAC6 modulates cell motility by altering the acetylation level of cortactin. [from the second reference]This suggests that HDAC6 promotes dendritic growth and Golgi polarization through cortactin deacetylation in vitro. Taken together, this study suggests that HDAC6 and SIRT2 regulate neuronal migration and dendrite development through cortactin deacetylation in vivo; PMID 17643370, 19884510, 32711564)
21. HDAC6 binds HSPA8 (Proteomic identification and functional characterization of MYH9, Hsc70, and DNAJA1 as novel substrates of HDAC6 deacetylase activity. [From the second reference]:Further supporting a HDAC6–Hsp–tau complex, deletion of the SE14 domain in HDAC6 similarly reduced the binding of HDAC6 to Hsp70 and Hsc70 (Supplementary Fig. 1f). Note:HSC70 is an alias for HSPA8.; PMID 25311840, 33139698)
22. HDAC6 binds PRDX1 (Specific substrates of HDAC6 deacetylation are varied, such as peroxiredoxin1 (Prx1), peroxiredoxin2 (Prx2), tubulin, cortactin and HSP90.; PMID 28823893, 18606987)
23. HDAC6 binds RHOT1 (HDAC6 deacetylates Miro1 to modulate mitochondrial transport in axons. Moreover, Miro1 and HDAC6 coimmunoprecipitate (Fig. 6 C), suggesting that these proteins do interact. Note:MIRO1 is an alias for RHOT1.; PMID 31068376)
24. HDAC6 binds FOXP3 (HDAC6-specific inhibition increases neuroprotective Foxp3 expression. HDAC6 has been shown to be the predominant type of HDAC involved in the regulatory function of Tregs (Kalin et al., 2012). Our study is the first to demonstrate cerebroprotective properties of this new drug in secondary neuroinflammation. Although HDAC6, HDAC9 and Sirt1 all deacetylate Foxp3, each protein has a different effect on the level of transcription factors that regulate expression of the foxp3 gene.; PMID 24174668, 22715468)
25. HSPB1 stimulates HDAC6 (Interestingly, HSPB1 has also been shown to bind HDAC6 and decreased acetylation of alpha-tubulin was also detected in peripheral nervous tissue of a mutant HSPB1-induced CMT2 and distal HMN mouse model (Zhang et al., 2007; d'Ydewalle et al., 2011). We hypothesize that mutations in CMT2-associated proteins such as HSPB1 and GlyRS may cause hyperactivity of HDAC6 leading to altered acetylation of various HDAC6 substrates, including a-tubulin. Interestingly, pulldown experiments showed that HDAC6 can co-immunoprecipitate with HSPB1 (CMT2E); PMID 29415205)
26. Methylmercury (MeHg) stimulates HDAC6 (following MeHg exposure (Fig. 3a). The levels of HDAC3 and HDAC6 were also increased upon MeHg exposure in the fetal cerebral cortex (Fig. 3b).; PMID 33454822)
27. HDAC6 is linked to ITIH4 (Gp120 increases the levels of HDAC6 in vitro and in vivo.Thus, we tested whether gp120 changes the expression of HDAC6 by exposing primary rat cortical neurons to gp120 for up to 24 h and assessing HDAC6 levels by Western blot analysis. We observed a time-dependent increase in HDAC6 immunoreactivity starting by 3 h (Fig. 2a, b). This time point coincides with gp120-mediated decrease in acetylated tubulin, suggesting that HDAC6 could likely be the enzyme mediating gp120-induced deacetylation of tubulin. Overall, our data suggest that the deficits in axonal transport caused by gp120 can be reversed by HDAC6 inhibitors. NOTE: GP120 is an alias for ITIH4.; PMID 31515470)
28. HDAC6 is linked to ATP13A2 (These results suggest that ATP13A2 recruits HDAC6 to lysosomes to deacetylate cortactin and promotes autophagosome–lysosome fusion and autophagy. Immunoprecipitation analysis of HEK293 cells overexpressing ATP13A2 showed that ATP13A2 coprecipitated with endogenous HDAC6 (Fig. S3 h). Conversely, endogenous HDAC6 coimmunoprecipitated with overexpressed ATP13A2 (Fig. S3 i). We could not detect endogenous ATP13A2 because of the lack of a suitable antibody. Nonetheless, ATP13A2 likely interacts with HDAC6 in vivo, supporting the notion that ATP13A2 regulates HDAC6 activity. ATP13A2 is essential for normal HDAC6 activity in vitro and in vivo; PMID 30538141)
29. HDAC6 binds MAPT (Our results indicate that tau binds to the tubulin-deacetylase, histone deacetylase 6 (HDAC6), decreasing its activity with a consequent increase in tubulin acetylation. we found that an excess of tau protein, as a HDAC6 inhibitor, prevents induction of autophagy by inhibiting proteasome function. Note:MAPT is an alias for Tau.; PMID 19457097)
30. miR-613 -| HDAC6 (Over-expression of miR-613 increased SOD, GSH-Px activities, and Bcl-2 protein expression in AD model cells, but reduced HDAC6 protein levels, MDA content, apoptosis rate, and Bax protein levels (p<0.05).; PMID 33361033)
31. Sevoflurane stimulates HDAC6 (We found that multiple sevoflurane exposures resulted in increased HDAC6 expression and activity in hippocampi of the developing brain.; PMID 31251981)
32. NR3C1 binds miR-218-5p (Corticostrone (CORT) affects miR-218-5p through Glucocorticoid receptor (GR) The in vitro cellular model-based gain of function mutation for NR3C1 (GR) gene have supported the induced expression of miR-218.; PMID 34996981)
33. miR-218-5p -| HDAC6 (The in vitro cellular model-based gain of function mutation for NR3C1 (Glucocorticoid receptor[GR]) gene have supported the induced expression of miR-218. In this study, we found that CORT enhanced the gene transcription of miR-218-5p, which appeared to be through the biding of GRs on the promoter region of Slit3 gene. Using RNA-IP and input RNA-seq data from miR-218-5p overexpressed SH-SY5Y cells, six genes (APOL4, DTWD1, BNIP1, METLL22, SNAPC1, and HDAC6) were identified as consistent target genes of miR-218-5p. Five genes except APOL4 (not expressed in rats) were downregulated in PFC of CORT-treated rats. One of the miR-218-5p target genes is HDAC6, which belongs to pigenetic family of chromatin modifiers.; PMID 34996981)
34. tat stimulates HDAC6 (Along with our findings that HIV-1 Tat induces HDAC6 expression in astrocytes, HIV-1 Tat may have a regulatory role in the expression of other HDACs. HIV-1 Tat increased HDAC6 expression at both the mRNA and protein levels in primary mouse astrocytes Collectively, our findings demonstrated that depletion of TDP-43 may protect RGC-5 cells against oxidative stress-mediated apoptosis and autophagy by suppressing its target HDAC6.; PMID 26031809)
35. miR-26a -| HDAC6 (MiR-26a was found to target HDAC6 in myogenic differentiation of embryonic stem cells.45 More importantly, studies have demonstrated that miRNA-26a positively influenced stroke outcome.54, 55 Here, we detected high level of miR-26a in USC-Exos. After treated with USC-Exos for 24 hours, we found that the expression of miR-26a was significantly increased in NSCs subjected to OGD/R, indicating that miR-26a can be transferred into NSCs through USC-Exos. Furthermore, results of our study revealed that the effects of HDAC6 inhibition and pro-neurogenesis induced by USC-Exos were notably reversed by miR-26a inhibitor-Exos in vitro. These findings suggest that miR-26a may be one of the critical mediators in USC-Exos–mediated pro-neurogenesis via targeting HDAC6. Further investigation is also required to verify the role of miR-26a/HDAC6 axis in USC-Exos–mediated neurogenesis in vivo.; PMID 31667951)
36. Velvet Antler Polypeptides (VAP) modifies HDAC6 (VAP reduced MDA content, apoptosis rate, Bax protein expression, HDAC6 mRNA and protein expression, but enhanced SOD, GSH-Px activities, Bcl-2 protein level, and miR-613 expression (p<0.05).; PMID 33361033)
37. Oligomycin A modifies HDAC6 (Oligomycin treatment increased the expression of HDAC3 and HDAC6, but reduced acetylation level of histone H2B.; PMID 32200029)
38. EP300 -| HDAC6 (Our results demonstrate that p300 can inactivate HDAC6 by acetylation. [second reference]:there are proteins known to enhance HDAC6 activity through its phosphorylation e.g., GSK-3β or, suppress its activity e.g., p300.; PMID 35092942, 19344692)
39. MYH9 binds HDAC6 (Proteomic identification and functional characterization of MYH9, Hsc70, and DNAJA1 as novel substrates of HDAC6 deacetylase activity.; PMID 25311840)
40. KALRN:HDAC6 complex stimulates HDAC6 (To address this hypothesis, we first tested if kalirin-7 and HDAC6 were in a protein complex by means of coimmunoprecipitation experiments. As shown in Figure 8A, kalirin-7 and HDAC6 were in a protein complex. In addition, an interaction between synphilin-1 and HDAC6 was observed The precipitates were probed with HA antibodies to detect HDAC6 and revealed an interaction of HDAC6 with both kalirin-7 and synphilin-1. 30 mg of protein lysates were visualized as input control. (B) When kalirin-7 is overexpressed, it facilitates the recruitment of HDAC6 and the dynein motor complex and acts on microtubule dynamics by stimulating the deacetylase activity of HDAC6, thereby increasing the transportation of synphilin-1 into aggresomes.; PMID 23284848)
41. HDAC6 is linked to HSP90AA1:HSF1:HDAC6 complex (Given that HDAC6 can form an Hsp90/HDAC6/ HSF1 complex; PMID 22492994)
42. HDAC6 is linked to EP400:KAT5:HDAC6 complex (and found that Tip60 co-precipitated with Hdac6 (Figure 2G), suggesting that, as with ESCs and NSCs, Hdac6 functions within Tip60-p400 complex in some cancer cells. NOTE:TIP60 is an alias for KAT5.; PMID 24302573)
43. HDAC6 is linked to CTNNB1:PROM1:HDAC6 complex (CD133-C-T, HDAC6, and NubG--catenin physically associate in a complex. Note:CD133 is an alias for PROM1.; PMID 23084749)
44. HDAC6 is linked to HSPA8:HSPA4:HDAC6 complex (Further supporting a HDAC6–Hsp–tau complex, deletion of the SE14 domain in HDAC6 similarly reduced the binding of HDAC6 to Hsp70 and Hsc70 (Supplementary Fig. 1f). HDAC6 co-aggregates with tau and accumulates in pathological tau lesions. NOTE: HSP70 is an alias for HSPA4 and HSC70 is an alias for HSPA8.; PMID 33139698)
45. HDAC6 is linked to SIRT2:HDAC6 complex (On the other hand, HDAC6 has been shown to form a complex with SIRT2, which also includes a2tubulin (Nahhas et al., 2007), and HDAC6 coimmunoprecipitated with SIRT2 after overexpression; PMID 16933150, 27311481)
46. HDAC6 is linked to TUBA4A:ELP1:MAPK8:HDAC6 complex (IKAP is found in a cytoplasmic protein complex together with -tubulin, JNK, and HDAC6. Note:IKAP is a synonym for ELP1 and JNK for MAPK8. Note: Based on the antibody information in the material and method section of the article, TUBA4A member was selected from NCBI.; PMID 27997532)
47. HDAC6 binds HDAC6:PRKCZ complex (Our data demonstrate that HDAC6 is not only present in a protein complex with PKCζ but can also be phosphorylated by PKCζ. We also show that specific phosphorylation of HDAC6 by PKCζ increases HDAC6 deacetylase activity resulting in reduced acetylated tubulin levels.; PMID 25860570)
48. HDAC6 binds VCP:HSP90AA1:HSF1:HDAC6 complex (In unstressed cells, this complex also contains the HDAC6-interacting chaperone p97/ VCP, which appears to play an important role in the formation of the basal HSP90–HSF1 complex, as well as in the complex dissociation after the accumulation of ubiquitinated misfolded proteins.; PMID 17785525)
49. HDAC6 binds HDAC6:PRKN complex (HDAC6 formed a tight complex with parkin and used dynein or kinesin motor proteins in the accumulation or dispersion of parkin.; PMID 19036992)
50. HDAC6 binds HDAC6:CDC20:HDAC11:APC complex (Hdac11 is a part of the Cdc20/APC complex together with Hdac6 (for dendritic development).; PMID 24726361)
51. HDAC6 binds HDAC6:HSPA4:MAPT complex (This finding is consistent with previous reports that Hsp70 facilitates tau degradation38. Further supporting a HDAC6–Hsp–tau complex, deletion of the SE14 domain in HDAC6 similarly reduced the binding of HDAC6 to Hsp70 and Hsc70. NOTE:Tau is an alias for MAPT, and hsp70 is an alias for HSPA4.; PMID 33139698)
52. HDAC6 binds APC:CDC20:HDAC6 complex (Collectively, our findings suggest that HDAC6 promotes the activity of centrosomal Cdc20-APC and thereby drives dendrite morphogenesis.; PMID 19167333)
53. HDAC6 binds PPP1CA:HDAC6 complex (HDAC6 also forms a complex with protein phosphatase 1 (PP1). Dissociation of the complex induced by the HDAC inhibitor trichostatin A (TSA) results in increased PP1-Akt association and decreased Akt phosphorylation. To investigate the direct association of PP1 with HDACs, we undertook Far-Westerns of purified hexahistidine-tagged HDAC6 and -4 proteins using digoxigenin-conjugated PP1α. Note: PP-1C has several subunits, based on the information from the origical article(The third reference,Brush MH et al, 2004), subunit alpha is demonstared here in the network.; PMID 18636984, 14670976, 22022450)
54. HDAC6:VHL complex binds HDAC6 (To elucidate the precise mechanism of how HDAC6 phosphorylation affects its interaction with VHL, it will be important to decipher the structure of the HDAC6-VHL complex. HDAC6 Phosphorylation at S289 and T293 Inhibits Its Interaction with and Ubiquitination by VHL.; PMID 32275885)
55. PXN -| HDAC6 (Recently, we have described a new role for paxillin in regulating MT stability, via interaction with and inhibition of the cytoplasmic deacetylase HDAC6, that in turn controls Golgi organization and directed cell migration Interestingly, the focal adhesion scaffold protein Paxillin interacts with HDAC6 and inhibits its deacetylase activity to upregulate microtubule acetylation during cell invasion; PMID 29046398)
56. ERG binds HDAC6 (Chromatin immunoprecipitation(ChIP) and transactivation studies demonstrated that Erg regulates HDAC6 expression. Therefore, TDP-43 and Erg may interact with the HDAC6 gene and/or RNA, leading to increased levels of HDAC6 expression in AD.; PMID 22117042)
57. MIIP -| HDAC6 (Thus, we report here for the first time a novel mechanism by which IIp45 inhibits cell motility through inhibition of HDAC6. Ip45 Binds Directly to the Catalytic Domains of HDAC6. Because invsion inhibitory protein 45 (IIp45) and G protein-coupled receptor kinase 2 (GRK2) modulate cell motility by interacting with HDAC6. NOTE:IIp45 is an alias for MIIP.; PMID 20008322)
58. cell is linked to HDAC6
59. HDAC6 is linked to cell
60. PRKCE -| HDAC6 (We also found that PKCe reduces the expression of HDAC6. PKCε overexpression (Fig. 6E) reduced nuclear HDAC4 by 1.83-fold compared with control cells (40.9 ± 2.8% vs 22.3 ± 1.6%; t test, p < 0.005; Fig. 6F) and reduced nuclear HDAC6 by 54% compared with control cells (29.9 ± 1.4% vs 16.3 ± 3.2%; t test, p < 0.005; Fig. 6G). Conversely, PKCε knock-down had no effect on HDAC4 but increased HDAC6 levels in the nucleus by 1.4-fold compared with control cells. These data indicate that PKCε is involved in the retention of HDAC4 and required for retention of HDAC6 in the cytosol.; PMID 25972179)
61. CCDC141 -| HDAC6 (CAMDI inhibits HDAC6 activity. On the other hand, CAMDI interacted with the HDAC6 fragment containing the second HDAC domain. Note:CAMDI is the alias for CCDC141.; PMID 27737934)
62. TARDBP binds HDAC6 (Silencing either TDP-43 or FUS/TLS reduces HDAC6 mRNA levels, indicating a crucial link between these RNA-binding proteins and HDAC6 (44). [Note from the third reference]we are the first to confirm that HDAC6-dependent aggresome formation is partially involved in skein-like TDP-43 inclusion of sporadic ALS. [Note from the forth reference]In this study, we found that HDAC6 overexpression decreased the levels of insoluble and cytosolic TDP-43 protein in TDP-43-overexpressing N2a cells. In addition, TDP-43 overexpression upregulated HDAC6 protein and mRNA levels, and knockdown of Hdac6 elevated the total protein level of TDP-43. We further found that HDAC6 modulates TDP-43-induced UPS impairment via the autophagy-lysosome pathway (ALP). We also showed that TDP-43 promoted a short lifespan in flies and that the accumulation of ubiquitin aggregates and climbing defects were significantly rescued by overexpression of HDAC6 in flies. Taken together, these findings suggest that HDAC6 overexpression can mitigate neuronal toxicity caused by TDP-43-induced UPS impairment, which may represent a novel therapeutic approach for ALS. In addition, TDP-43 overexpression upregulated HDAC6 protein and mRNA levels, and knockdown of Hdac6 elevated the total protein level of TDP-43. [note from the fifth reference]: our findings demonstrated that depletion of TDP-43 may protect RGC-5 cells against oxidative stress-mediated apoptosis and autophagy by suppressing its target HDAC6. Thus, the TDP-43/HDAC6 axis might be a promising strategy for the treatment of DR. Note: TDP-43 is an alias for TARDBP.; PMID 20720006, 33097688, 33282865, 33694180, 30320895)
63. POU5F1 -| HDAC6 (dashed line; OCT4B-190 downregulated GSK-3β activity and HDAC6 expression simultaneously. Representative immunofluorescence images demonstrated the colocalization of OCT4B-190 (green), GSK-3 (blue) and HDAC6 (red) in primary neuronal cultures. This study for the first time revealed novel biological functions of OCT4B-190 in the experimental stroke, with implications for targeting GSK-3 and HDAC6 simultaneously as a possible neuroprotective strategy. NOTE:OCT4B is an alias for POU5F1.; PMID 30981804)
64. SQSTM1 -| HDAC6 (p62 inhibits the deacetylase activity of HDAC6 We succeeded in identifying and mapping the direct interaction between HDAC6 and p62. SQSTM1/p62 interacts with HDAC6 and regulates deacetylase activity. Data are presented demonstrating that the absence of p62 results in hyperactivation of HDAC6 and deacetylation of a-tubulin and cortactin.; PMID 24086678)
65. STUB1 binds HDAC6 (Interestingly, we also discovered that CHIP interacts with and controls the half-life of HDAC6 in vitro and in vivo. Loss of HDAC6, a novel CHIP substrate, alleviates abnormal tau accumulation Here, we present evidence that CHIP binds, ubiquitinates and regulates expression of histone deacetylase 6 (HDAC6). Note: CHIP is an alias for STUB1.; PMID 22492994)
66. MAPT -| HDAC6 (HDAC6 interacts with the microtubule associated protein (MAP) Tau. Note:Tau is an alias for MAPT.; PMID 18636984)
67. HDAC6 binds miR-155-5P (HDAC6 Inhibition Increases Intranuclear Histone Expression and Increases miR-155-5p. Next, to further investigate whether miR-155-5p expression is directly regulated by HDAC6 in bEnd.3 cells, we performed a chromatin immunoprecipitation (ChIP) assay with an HDAC6 antibody. Treatment with anti-HDAC6 showed significantly enriched binding of HDAC6 to the miR-155-5p promoter regions compared with the control (Figure 3F,G). It is well-known that HDAC6 could deacetylate H3K9, and H3K9 deacetylation at the promoter usually results in reduced transcription [21,25,43]. Expression in Microvascular Endothelial Cells Taken together, these results show that miR-155-5p played a negative regulatory role in microvascular endothelial cell proliferation.; PMID 34638868)
68. HDAC6 binds LINC00461 RNA (HDAC6 knockdown revealed that LINC00461 was the only lncRNA with an obvious reduction after HDAC6 inhibition, suggesting that it is a downstream lncRNA target of HDAC6.; PMID 35109908)
69. HDAC6 binds PROM1 (CD133 Physically Associates with HDAC6. HDAC6 governs CD133 trafficking into the endosomal-lysosomal degradation pathway. NOTE:CD133 is an alias for PROM1.; PMID 23084749)
70. HDAC6 modifies NR3C1 (Pharmacological and genetic inactivation of HDAC6 impairs GR chaperoning and blunts hormone- and stress-induced GR nuclear translocation. NOTE:GR (Glucocorticoid Receptor) is a synonym for NR3C1.; PMID 22457490)
71. HDAC6 -| RAD23B (Recent studies showed that HDAC6 physically associated with RAD23B, resulting in decreased RAD23B expression; PMID 25131830)
72. HDAC6 binds CDC20 (These results suggest that HDAC6 directly binds Cdc20 and subsequently stimulates Cdc20-APC activity via ZnF-UBP domain-dependent stabilization of Cdc20 polyubiquitination.; PMID 19167333)
73. HDAC6 binds DCTN1 (dashed line; Interestingly, HDAC6 also interacts with the dynactin complex [35], and so it can regulate protein transport to the axon. [From the second Reference]---- Double immunostaining with antibodies against HDAC6 and p150glued shows significant co-localization of these proteins around the nucleus and at the leading edge (Fig. 1b–d). These results indicate that HDAC6 is a microtubule-associated deacetylase. Supporting this idea, nocodazole treatment, which collapses the microtubule network, leads to the redistribution of HDAC6 around the nucleus, where it completely co-localizes with p150glued (Fig. 1e–g) and tubulin (Fig. 1k–m). Note:The second reference is not from the corpus collected for CNS related articles but it further supports the interaction between HDAC6 and Dynactin.; PMID 20886111, 12024216)
74. HDAC6 -| BDNF (stimulated by APOE; inhibited by Donepezil; ApoE4 induces an interaction between HDAC6 and BDNF­PIV that leads to reduced BDNF expression.; PMID 25972179, 31913348)
75. HDAC6 is linked to (GRIA2, GRIA1) (As shown in Fig. 3A, acute stress increased the surface expression of GluR1 (3.3 ± 1.1-fold relative to control, n= 3, P < 0.01) and GluR2 (3.8 ± 0.9-fold relative to control, n= 6, P 0.05). It suggests that HDAC6 is required for the acute stress-induced enhancement of AMPAR surface expression. HDAC6 regulates the acute stress-induced enhancement of glutamate receptor surface expression. Inhibition of HDAC6 blocks the up-regulation of surface and synaptic glutamate receptors by acute stress or corticosterone treatment. NOTE: GLUR1 and GLUR2 are aliases for GRIA1 and GRIA2 respectively.; PMID 22331421)
76. HDAC6 is linked to VIM (Further investigation of the proteomics data using IPA, two RNA-stabilizing proteins, FUS and vimentin, were discovered as HDAC6-targeted factors that functioned in regulating RNA stability; PMID 35109908)
77. HDAC6 is linked to SNCA (We further find a direct interaction of HDAC6 with α-synuclein with proximity ligation assay (PLA) in neuronal cell of PD patients. Here, we unraveled the distribution of HDAC6 and its phosphorylated form in post-mortem human brains of PD and primary atypical parkinsonism patients. Specifically, here we: (i) evaluated the distribution of HDAC6 and its phosphorylated form, phospho-HDAC6, in PD and atypical parkinsonisms, such as MSA and PSP; (ii) analyzed the colocalization of phospho-HDAC6 with α-synuclein and phospho-tau; and (iii) checked for the interaction between phospho-HDAC6/HDAC6 and α-synuclein in PD. In addition, PLA experiments showed that both HDAC6 and phospho-HDAC6 directly interacted with a-synuclein.; PMID 32655357)
78. HDAC6 is linked to CFTR (HDAC6 binds to ubiquitinated proteins, including CFTR [57] and huntingtin. From the second reference]:Mechanistically, we show that HDAC6 has the capacity to bind both the model polyubiquitinated misfolded protein CFTR-ΔF508 and the dynein motor.; PMID 23284848, 14675537)
79. HDAC6 is linked to ATXN3 (Endogenous AT3 coimmunoprecipitates with both dynein and HDAC6, and these immunoprecipitates contain ubiquitin protease activity (Fig. 3). These data are consistent with the function of AT3 with HDAC6 and dynein in the pathway responsible for trafficking aggregated proteins to form aggresomes. Burnett et al. also found that ataxin-3 interacts with HDAC6 and dynein motor NOTE: AT3 is an alias for ATXN3.; PMID 18220762, 15767577)
80. HDAC6 is linked to HDAC4 (We did observe a significant positive correlation between HDAC4 and HDAC6 levels, indicating that these cytoplasmic HDACs may interact at the cellular level.; PMID 29439356)
81. HDAC6 is linked to TWIST1 (immunostaining study showed the colocalization of HDAC6 with the Twist1 aggregates; PMID 28779345)
82. HDAC6 is linked to PTK2B (Our results showed that HDAC6 may not only lead to the deterioration of learning and memory abilities but also elevate the levels of Aβo and Tau phosphorylation in Aβ-induced cognitive dysfunction rats via upregulating PTK2B.Besides, our results suggested that HDACs agonists could increase the level of HDAC6 and PTK2B, but worsen the cognitive function of rats. However, HDAC6 inhibitor reduced the level of HDAC6 and PTK2B and improved the cognitive function of rats.; PMID 32453021)
83. HDAC6 is linked to CYBB (Crosstalk between HDAC6 and Nox2-based NADPH oxidase mediates HIV-1 Tat-induced pro-inflammatory responses in astrocytes. NOTE:NOX2 is an alias for CYBB.; PMID 28499252)
84. HDAC6 is linked to RAC1 (HDAC6 and Hsp90 regulate Rac1 activity; PMID 17938201)
85. HDAC6 is linked to TRIM50 (Also it was shown recently that the E3-ligase TRIM50 interacts with HDAC6 and p62, and promotes the sequestration and clearance of ubiquitinated proteins into the aggresome [34].; PMID 22792322)
86. HDAC6 is linked to BBIP1 (BBIP10 physically interacts with HDAC6. Note: BBIP10 is an alias for BBIP1.; PMID 19081074)
87. HDAC6 is linked to DLG2 (In addition, most synaptic proteins in the hippocampus that are regulated by CREB and HDAC6, such as postsynaptic density 95 (PSD95), postsynaptic density 93 (PSD93), and Protein kinase A. NOTE:PSD93 is an alias for DLG2.; PMID 27609644)
88. HDAC6 is linked to PRKN (Parkin co-immunoprecipitated with either deacetylase domain (DD1 or DD2) of HDAC6, the strong binding between parkin and HDAC6was mediated by multiple interaction domains; PMID 19036992)
89. HDAC6 is linked to MYD88 (Immunoprecipitation analysis revealed that both SQSTM1 and HDAC6 were recruited to MyD88 only after LPS stimulation of the cells These results suggest that both SQSTM1 and HDAC6 serve as negative regulators for several proinflammatory gene expression induced by the MyD88-dependent pathway, although the effects are limited. However, identification of a regulatory role for HDAC6 in tolerance fits well with previous evidence that HDAC6 has a suppressive effect on MyD88-dependent signaling by TLRs [39]; PMID 20837465)
90. HDAC6 is linked to UBD (The ubiquitin-like modifier FAT10 interacts with HDAC6 and localizes to aggresomes under proteasome inhibition. NOTE:FACT10 is an alias for UBD.; PMID 19033385)
91. HDAC6 is linked to DLG4 (In addition, most synaptic proteins in the hippocampus that are regulated by CREB and HDAC6, such as postsynaptic density 95 (PSD95), postsynaptic density 93 (PSD93), and Protein kinase A. NOTE:PSD95 is an alias for DLG4.; PMID 27609644)
92. HDAC6 is linked to SNCAIP (In addition, an interaction between synphilin-1 and HDAC6 was observed The precipitates were probed with HA antibodies to detect HDAC6 and revealed an interaction of HDAC6 with both kalirin-7 and synphilin-1. 30 mg of protein lysates were visualized as input control. (B) When kalirin-7 is overexpressed, it facilitates the recruitment of HDAC6 and the dynein motor complex and acts on microtubule dynamics by stimulating the deacetylase activity of HDAC6, thereby increasing the transportation of synphilin-1 into aggresomes.; PMID 23284848)
93. HDAC6 is linked to OPTN (we analyzed their interaction with the histone deacetylase 6 (HDAC6), a crucial player in the recruitment of polyubiquitinated proteins and the subsequent aggresome formation [59]. Consistent with a stimulated aggresome synthesis, photomicrographs of the hippocampus from 10-month-old triple transgenic mice showed an increased presence of HDAC6 that co-localized with OPTN. The immunohistochemical analysis showed HDAC6-positive structures in the hippocampus of individuals with AD, which increased progressively along AD stages and displayed a higher degree of co-localization with OPTN in comparison with tissue from control subjects.; PMID 33685483)
94. HDAC6 is linked to SOD1 (HDAC6 selectively interacted with mutant SOD1 via two motifs similar to the SOD1 mutant interaction region. Moreover, we found that HDAC6 induced the formation of autolysosomes and accelerated the degradation of SOD1 protein aggregates in the motor neurons of ALS mice.; PMID 23580651)